Reaction: UDP (MNXM1102128) + Monoglucosyl-1,2 dimyristoylglycerol (MNXM7541) = UDP-alpha-D-glucose (MNXM1364019) + 1,2 ditetradecanoylglycerol (MNXM2902)
Not balanced or not checked.

The same reaction in each source database:
- ModelSEED: UDP-glucose + 1,2-Diacyl-sn-glycerol ditetradecanoyl = UDP + Monoglucosyl-1,2 dimyristoylglycerol

Names: myristoyl-UDP-glucosyltransferase (monoglucosyl)

Source identifiers: ModelSEED rxn10281
MetaNetX MNXR144710
